Regulon: NsrR regulon
Organism: Pseudoalteromonas haloplanktis TAC125
Source: RegPrecise 3
Regulator type: Transcription factor
Regulation mode: repressor
Size: 2 genes in 2 operons
Method: comparative genomics reconstruction; positions are relative to the first gene's start codon
Biological process: Nitrosative stress response
Effector: Nitric oxide
Regulator family: Rrf2
Regulator locus tag: PSHAa2419
Regulog: NsrR - Alteromonadales

Regulated operons:
- nsrR. Site: ACATGCAAACAAAATGCATGT at -132 (score 5.4). Genes: nsrR (PSHAa2419): Rrf2 family nitrosative stress transcriptional regulator, NO-sensitive.
- norB. Site: ACATGCATTTTGTTTGCATGT at -191 (score 5.4). Genes: norB (PSHAa2417): Nitric-oxide reductase (EC 1.7.99.7), quinol-dependent.
